glycerol-3-phosphate dehydrogenase
Rhea reaction RHEA:28755

Enzyme classification: EC 1.1.5.3, glycerol-3-phosphate dehydrogenase
Equation: a ubiquinone + sn-glycerol 3-phosphate = a ubiquinol + dihydroxyacetone phosphate
Left side:
- a ubiquinone: POLYMER:9565; formula C9H10O4(C5H8)n, charge (0)(0)n; polymer of CHEBI:16389
- sn-glycerol 3-phosphate [sn-glycerol 3-phosphate(2−)]: CHEBI:57597; formula C3H7O6P, charge -2; SMILES O=P([O-])([O-])OC[C@H](O)CO
Right side:
- a ubiquinol: POLYMER:9566; formula C9H12O4(C5H8)n, charge (0)(0)n; polymer of CHEBI:17976
- dihydroxyacetone phosphate [glycerone phosphate(2−)]: CHEBI:57642; formula C3H5O6P, charge -2; SMILES O=C(CO)COP(=O)([O-])[O-]
Status: approved, chemically balanced.
Gene Ontology function: GO:0004368 glycerol-3-phosphate dehydrogenase (quinone) activity
Cross-references: EcoCyc RXN0-5260; MetaCyc RXN0-5260; KEGG R08657
Specific form of: a quinone + sn-glycerol 3-phosphate = dihydroxyacetone phosphate + a quinol (RHEA:18977)
General form of 1 reaction(s):
- ubiquinone-8 + sn-glycerol 3-phosphate = ubiquinol-8 + dihydroxyacetone phosphate (RHEA:28751)
